Enzyme class EC 7.4.2.-: Translocases > Catalysing the translocation amino acids and peptides > Linked to the hydrolysis of a nucleoside triphosphate

Members:

- EC 7.4.2.1: ABC-type polar-amino-acid transporter. a polar amino acid(out) + ATP + H2O = a polar amino acid(in) + ADP + phosphate + H(+)
- EC 7.4.2.2: ABC-type nonpolar-amino-acid transporter. ATP + H2O + nonpolar amino acid-[nonpolar amino acid-binding protein]Side 1 = ADP + phosphate + nonpolar amino acidSide 2 + [nonpolar amino acid-binding protein]Side 1
- EC 7.4.2.3: mitochondrial protein-transporting ATPase. ATP + H2O + mitochondrial-proteinSide 1 = ADP + phosphate + mitochondrial-proteinSide 2
- EC 7.4.2.4: chloroplast protein-transporting ATPase. ATP + H2O + chloroplast-proteinSide 1 = ADP + phosphate + chloroplast-proteinSide 2
- EC 7.4.2.5: bacterial ABC-type protein transporter. ATP + H2O + proteinSide 1 = ADP + phosphate + proteinSide 2
- EC 7.4.2.6: ABC-type oligopeptide transporter. a [peptide](out) + ATP + H2O = a [peptide](in) + ADP + phosphate + H(+)
- EC 7.4.2.7: ABC-type alpha-factor-pheromone transporter. an [alpha-factor](in) + ATP + H2O = an [alpha-factor](out) + ADP + phosphate + H(+)
- EC 7.4.2.8: protein-secreting ATPase. ATP + H2O + cellular proteinSide 1 = ADP + phosphate + cellular proteinSide 2
- EC 7.4.2.9: ABC-type dipeptide transporter. a dipeptide(out) + ATP + H2O = a dipeptide(in) + ADP + phosphate + H(+)
- EC 7.4.2.10: ABC-type glutathione transporter. glutathione(out) + ATP + H2O = glutathione(in) + ADP + phosphate + H(+)
- EC 7.4.2.11: ABC-type methionine transporter. (1) L-methionine(out) + ATP + H2O = L-methionine(in) + ADP + phosphate + H(+). (2) D-methionine(out) + ATP + H2O = D-methionine(in) + ADP + phosphate + H(+)
- EC 7.4.2.12: ABC-type cystine transporter. (1) L-cystine(out) + ATP + H2O = L-cystine(in) + ADP + phosphate + H(+). (2) D-cystine(out) + ATP + H2O = D-cystine(in) + ADP + phosphate + H(+)
- EC 7.4.2.13: ABC-type tyrosine transporter. L-tyrosine(out) + ATP + H2O = L-tyrosine(in) + ADP + phosphate + H(+)
- EC 7.4.2.14: ABC-type antigen peptide transporter. a peptide antigen(in) + ATP + H2O = a peptide antigen(out) + ADP + phosphate + H(+)
